Olfr481 (MGI:MGI:3030315)
Organism: Mus musculus
Type: Gene Ontology causal activity model

Annotated activities:
- Or5p4 acts causally upstream of or within G protein-coupled receptor signaling pathway [PMID 14611657]
- Or5p4 acts causally upstream of or within sensory perception of smell [PMID 14611657]
- Or5p4 has olfactory receptor activity [PMID 14611657]
Other statements:
- Or5p4 (located in membrane) [PMID 14611657]